Pathway figure: Model for the role of Pde1 and Pde2 in the cAMP signaling cascade
Paper: Pde1 Phosphodiesterase Modulates Cyclic AMP Levels through a Protein Kinase A-Mediated Negative Feedback Loop in Cryptococcus neoformans. Julie K. Hicks, et al. Eukaryot Cell. 2005 Dec;4(12):1971-1981. PMC1317495, F1
Automatic matches of the figure's words to Homo sapiens gene names (unchecked): PDE1B, PDE1C, PDE1A, TMEM54, MFAP1, PROKR1

Caption: Model for the role of Pde1 and Pde2 in the cAMP signaling cascade. Virulence factor production is regulated by the cAMP-dependent signaling pathway via the following components: an unidentified seven-transmembrane receptor(s); the Gα subunit (Gpa1); adenylyl cyclase (Cac1) and its associated protein, Aca1; PKA, composed of the Pkr1 regulatory subunit and the Pka1 and Pka2 catalytic subunits; and the PDEase Pde1. In serotype A, the Pka1 catalytic subunit plays a major role in regulating virulence factor production, while the Pka2 subunit plays only a minor role. Intracellular cAMP levels are modulated through a feedback loop controlled by Pka1. When active, Pka1 positively regulates Pde1 and may also negatively regulate Cac1, exerting control over both the production (Cac1) and degradation (Pde1) of cAMP. Although Pde2 has no apparent role in the regulation of intracellular cAMP levels, it is possible that Pde2 may be regulated by Pka2. Solid lines and arrows indicate experimentally proven portions of the pathway, and dashed lines and arrows indicate putative portions of the pathway for which there is, as yet, no experimental evidence. Gray arrows and lines indicate minor roles in the pathway.
